Chorismate biosynthesis in Dichelobacter nodosus (strain VCS1703A)

Class: Metabolic intermediate biosynthesis

Sub-pathway: chorismate from D-erythrose 4-phosphate and phosphoenolpyruvate
Step 2 of 7: 3-dehydroquinate synthase, gene aroB (DNO_1084), UniProt A5EXS0, EC 4.2.3.4
  7-phospho-2-dehydro-3-deoxy-D-arabino-heptonate = 3-dehydroquinate + phosphate [RHEA:21968]
  Cofactors: Co(2+), Zn(2+), NAD(+)
  Location: Cytoplasm
  Evidence for the pathway: by sequence model
Step 6 of 7: 3-phosphoshikimate 1-carboxyvinyltransferase, gene aroA (DNO_0111), UniProt A5EWS0, EC 2.5.1.19
  3-phosphoshikimate + phosphoenolpyruvate => 5-O-(1-carboxyvinyl)-3-phosphoshikimate + phosphate [RHEA:21256]
  Location: Cytoplasm
  Function: Catalyzes the transfer of the enolpyruvyl moiety of phosphoenolpyruvate (PEP) to the 5-hydroxyl of shikimate-3-phosphate (S3P) to produce enolpyruvyl shikimate-3-phosphate and inorganic phosphate.
  Evidence for the pathway: by sequence model
Step 7 of 7: Chorismate synthase, gene aroC (DNO_1072), UniProt A5EXT0, EC 4.2.3.5
  5-O-(1-carboxyvinyl)-3-phosphoshikimate = chorismate + phosphate [RHEA:21020]
  Cofactors: FMNH2
  Evidence for the pathway: by sequence model
